Pathway: L-arginine biosynthesis
Organism: Methylobacterium sp. (strain 4-46)

Class: Amino-acid biosynthesis

Sub-pathway: L-arginine from L-ornithine and carbamoyl phosphate
Step 3 of 3: Argininosuccinate lyase, gene argH (M446_5988), UniProt B0UJ26, EC 4.3.2.1
  2-(N(omega)-L-arginino)succinate = fumarate + L-arginine [RHEA:24020]
  Location: Cytoplasm
  Evidence for the pathway: by sequence model

Sub-pathway: N(2)-acetyl-L-ornithine from L-glutamate
Step 2 of 4: Acetylglutamate kinase, gene argB (M446_0868), UniProt B0UA74, EC 2.7.2.8
  N-acetyl-L-glutamate + ATP = N-acetyl-L-glutamyl 5-phosphate + ADP [RHEA:14629]
  Location: Cytoplasm
  Function: Catalyzes the ATP-dependent phosphorylation of N-acetyl-L-glutamate.
  Evidence for the pathway: by sequence model
Step 3 of 4: N-acetyl-gamma-glutamyl-phosphate reductase, gene argC (M446_4524), UniProt B0UPC4, EC 1.2.1.38
  N-acetyl-L-glutamate 5-semialdehyde + phosphate + NADP(+) = N-acetyl-L-glutamyl 5-phosphate + NADPH + H(+) [RHEA:21588]
  Location: Cytoplasm
  Function: Catalyzes the NADPH-dependent reduction of N-acetyl-5-glutamyl phosphate to yield N-acetyl-L-glutamate 5-semialdehyde.
  Evidence for the pathway: by sequence model
